# trichoplein keratin filament-binding protein
KEGG ortholog K16811
Symbol: TCHP

[Functional classification]
* KEGG Orthology (KO) > Brite Hierarchies > Protein families: genetic information processing > Chromosome and associated proteins
* Chromosome and associated proteins > Eukaryotic type > Centrosome formation proteins > Spindle formation proteins

[Genes in model organisms]
* Homo sapiens (human): TCHP
* Mus musculus (house mouse): Tchp
* Rattus norvegicus (rat): Tchp
* Danio rerio (zebrafish): tchp

[References]
* Nishizawa M et al. Identification of trichoplein, a novel keratin filament-binding protein. J Cell Sci 118:1081-90 (2005) PMID:15731013
